Possible Homo sapiens genes, matched automatically to the figure's text: AHR, AIP, ARNT, AHRR, CYP1A2
Possible Mus musculus genes, matched automatically to the figure's text: Ahr, Aip, Src, Arnt, Ahrr, Dre, Cyp1a2

Caption: AHR signaling pathway. The inactive AHR is complexed with the chaperon HSP90, co-chaperon p23, AIP, and c-SRC in the cytoplasm. Ligand binding results in conformational changes of AHR, dissociation of the protein complex, and AHR translocation into the nucleus. In the nucleus, AHR forms a heterodimer with ARNT. AHR/ARNT binds to dioxin/xenobiotic responsive elements (DRE/XRE), inducing transcription of various target genes. Additionally, in complex with other transcription factors, AHR can interact with alternative binding sites. AHR activation is limited in a negative feedback loop by the AHR repressor AHRR inhibiting AHR/ARNT dimer formation and by the AHR-induced enzymes CYP1A1 and CYP1A2 which degrade AHR ligands. Besides its transcriptional activity, AHR also functions as part of the E3 ubiquitin ligase complex driving the proteasomal degradation of target proteins, most notably of hormone receptors
Paper: The aryl hydrocarbon receptor in liver inflammation. Antonella Carambia, et al. Semin Immunopathol. 2021;43(4):563-575. PMC8443474, F1
Pathway figure: Aryl hydrocarbon receptor in liver inflammation
